TRNA-queuosine biosynthesis in Polaromonas sp. (strain JS666 / ATCC BAA-500)

Class: tRNA modification

Member: NADPH-dependent 7-cyano-7-deazaguanine reductase, gene queF (Bpro_3710), UniProt Q126D2, EC 1.7.1.13
  7-aminomethyl-7-carbaguanine + 2 NADP(+) = 7-cyano-7-carbaguanine + 2 NADPH + 3 H(+) [RHEA:13409]
  Location: Cytoplasm
  Evidence for the pathway: by sequence model
Member: Queuine tRNA-ribosyltransferase, gene tgt (Bpro_0466), UniProt Q12GB2, EC 2.4.2.29
  7-aminomethyl-7-carbaguanine + guanosine(34) in tRNA = 7-aminomethyl-7-carbaguanosine(34) in tRNA + guanine [RHEA:24104]
  Cofactors: Zn(2+)
  Function: Catalyzes the base-exchange of a guanine (G) residue with the queuine precursor 7-aminomethyl-7-deazaguanine (PreQ1) at position 34 (anticodon wobble position) in tRNAs with GU(N) anticodons (tRNA-Asp, -Asn, -His and -Tyr). Catalysis occurs through a double-displacement mechanism. The nucleophile active site attacks the C1' of nucleotide 34 to detach the guanine base from the RNA, forming a covalent enzyme-RNA intermediate. The proton acceptor active site deprotonates the incoming PreQ1, allowing a nucleophilic attack on the C1' of the ribose to form the product. After dissociation, two additional enzymatic reactions on the tRNA convert PreQ1 to queuine (Q), resulting in the hypermodified nucleoside queuosine (7-(((4,5-cis-dihydroxy-2-cyclopenten-1-yl)amino)methyl)-7-deazaguanosine).
  Evidence for the pathway: by sequence model
